Grin2a-Ptk2b-Src complex
Organism: Rattus norvegicus
Source: CORUM 5.0

Subunits:
1. Grin2a
2. Ptk2b
3. Src